Tricarboxylic acid cycle in Leishmania infantum

Class: Carbohydrate metabolism

Sub-pathway: isocitrate from oxaloacetate
Step 1 of 2: Probable citrate synthase, mitochondrial, gene LinJ18.0690, UniProt A4HXU4, EC 2.3.3.16
  oxaloacetate + acetyl-CoA + H2O = citrate + CoA + H(+) [RHEA:16845]
  Location: Mitochondrion matrix
